Blood Glucose
Sus scrofa, Comparative Toxicogenomics Database, MeSH D001786

Effects on cell and tissue processes:
- [Dietary Fats results in decreased glucose homeostasis] which results in increased abundance of Blood Glucose, in Blood (PMID 21739664)
- Resveratrol inhibits the reaction [[Dietary Fats results in decreased glucose homeostasis] which results in increased abundance of Blood Glucose], in Blood (PMID 21739664)
